Target: ACVR2B+TGFBR1
Organism: Homo sapiens
Identifier: complex of P36897_Q13705

Regulation collected from pathway and interaction resources:
1. GDF11 (Growth/differentiation factor 11) acts on ACVR2B+TGFBR1 [CellChatDB, CellPhoneDB, ICELLNET; PMID 16845371, 12414726]
2. MSTN (Growth/differentiation factor 8) activates ACVR2B+TGFBR1 [CellChatDB, CellPhoneDB, ICELLNET, KEGG-MEDICUS; PMID 29409020]

Intercellular roles and location: adhesion, cell adhesion, cell surface, extracellular, intracellular, plasma membrane, plasma membrane transmembrane, receptor, transmembrane